Organism: Streptococcus gordonii (strain Challis / ATCC 35105 / BCRC 15272 / CH1 / DL1 / V288)

Sub-pathway: L-histidine from 5-phospho-alpha-D-ribose 1-diphosphate
Step 1 of 9: ATP phosphoribosyltransferase, gene hisG (SGO_1409), UniProt A8AY29, EC 2.4.2.17
  1-(5-phospho-beta-D-ribosyl)-ATP + diphosphate = 5-phospho-alpha-D-ribose 1-diphosphate + ATP [RHEA:18473]
  Location: Cytoplasm
  Function: Catalyzes the condensation of ATP and 5-phosphoribose 1-diphosphate to form N'-(5'-phosphoribosyl)-ATP (PR-ATP). Has a crucial role in the pathway because the rate of histidine biosynthesis seems to be controlled primarily by regulation of HisG enzymatic activity.
  Evidence for the pathway: by sequence model
Step 1 of 9: ATP phosphoribosyltransferase regulatory subunit, gene hisZ (SGO_1410), UniProt A8AY30
  Location: Cytoplasm
  Function: Required for the first step of histidine biosynthesis. May allow the feedback regulation of ATP phosphoribosyltransferase activity by histidine.
  Evidence for the pathway: by sequence model
Step 2 of 9: Phosphoribosyl-ATP pyrophosphatase, gene hisE (SGO_1402), UniProt A8AY22, EC 3.6.1.31
  1-(5-phospho-beta-D-ribosyl)-ATP + H2O = 1-(5-phospho-beta-D-ribosyl)-5'-AMP + diphosphate + H(+) [RHEA:22828]
  Location: Cytoplasm
  Evidence for the pathway: by sequence model
Step 3 of 9: Phosphoribosyl-AMP cyclohydrolase, gene hisI (SGO_1403), UniProt A8AY23, EC 3.5.4.19
  1-(5-phospho-beta-D-ribosyl)-5'-AMP + H2O = 1-(5-phospho-beta-D-ribosyl)-5-[(5-phospho-beta-D-ribosylamino)methylideneamino]imidazole-4-carboxamide [RHEA:20049]
  Cofactors: Mg(2+), Zn(2+)
  Location: Cytoplasm
  Evidence for the pathway: by sequence model
Step 5 of 9: Imidazole glycerol phosphate synthase subunit HisF, gene hisF (SGO_1404), UniProt A8AY24, EC 4.3.2.10
  5-[(5-phospho-1-deoxy-D-ribulos-1-ylimino)methylamino]-1-(5-phospho-beta-D-ribosyl)imidazole-4-carboxamide + L-glutamine = D-erythro-1-(imidazol-4-yl)glycerol 3-phosphate + 5-amino-1-(5-phospho-beta-D-ribosyl)imidazole-4-carboxamide + L-glutamate + H(+) [RHEA:24793]
  Location: Cytoplasm
  Evidence for the pathway: by sequence model
Step 5 of 9: Imidazole glycerol phosphate synthase subunit HisH, gene hisH (SGO_1406), UniProt A8AY26, EC 4.3.2.10, 3.5.1.2
  5-[(5-phospho-1-deoxy-D-ribulos-1-ylimino)methylamino]-1-(5-phospho-beta-D-ribosyl)imidazole-4-carboxamide + L-glutamine = D-erythro-1-(imidazol-4-yl)glycerol 3-phosphate + 5-amino-1-(5-phospho-beta-D-ribosyl)imidazole-4-carboxamide + L-glutamate + H(+) [RHEA:24793]
  L-glutamine + H2O = L-glutamate + NH4(+) [RHEA:15889]
  Location: Cytoplasm
  Function: IGPS catalyzes the conversion of PRFAR and glutamine to IGP, AICAR and glutamate. The HisH subunit catalyzes the hydrolysis of glutamine to glutamate and ammonia as part of the synthesis of IGP and AICAR. The resulting ammonia molecule is channeled to the active site of HisF.
  Evidence for the pathway: by sequence model
Step 6 of 9: Imidazoleglycerol-phosphate dehydratase, gene hisB (SGO_1407), UniProt A8AY27, EC 4.2.1.19
  D-erythro-1-(imidazol-4-yl)glycerol 3-phosphate = 3-(imidazol-4-yl)-2-oxopropyl phosphate + H2O [RHEA:11040]
  Location: Cytoplasm
  Evidence for the pathway: by sequence model
Step 7 of 9: Histidinol-phosphate aminotransferase, gene hisC (SGO_1411), UniProt A8AY31, EC 2.6.1.9
  L-histidinol phosphate + 2-oxoglutarate = 3-(imidazol-4-yl)-2-oxopropyl phosphate + L-glutamate [RHEA:23744]
  Cofactors: pyridoxal 5'-phosphate
  Evidence for the pathway: by sequence model

Pathway: L-histidine biosynthesis (amino-acid biosynthesis) in Streptococcus gordonii (strain Challis / ATCC 35105 / BCRC 15272 / CH1 / DL1 / V288).
